Effects and Mechanism of Different Phospholipid Diets on Ovary Development in Female Broodstock Pacific White Shrimp, Litopenaeus vannamei
Effects and Mechanism of Different Phospholipid Diets on Ovary Development in Female Broodstock Pacific White Shrimp, Litopenaeus vannamei. Xiaolong Liang, et al. Front Nutr. 2022;9:830934. PMC8894211, F12

A hypothetical integrated metabolic network of key differential metabolites and genes in significant pathways identified by multiomics analysis after ingestion of krill oil as a phospholipid source of feed based on the KEGG pathway database. The yellow frame represents the metabolism of amino acids. The purple bottom frame represents the metabolism of lipids. The gray bottom box indicates another accessory pathway metabolism. The pink bottom frame represents hormones. The gene symbol represents the hub gene of the pathway. The green arrow indicates the regulation of the downstream. The blue arrow indicates the path direction.
